Topoisomerases
Organism: Homo sapiens
Source: HGNC, mainclass

Members (6):
1. TOP1, TOP1MT, TOP2A, TOP2B, TOP3A, TOP3B